Organism: Helicobacter pylori (strain ATCC 700392 / 26695) (Campylobacter pylori)

Sub-pathway: CMP-3-deoxy-D-manno-octulosonate from 3-deoxy-D-manno-octulosonate and CTP
Step 1 of 1: 3-deoxy-manno-octulosonate cytidylyltransferase, gene kdsB (HP_0230), UniProt O25016, EC 2.7.7.38
  3-deoxy-alpha-D-manno-oct-2-ulosonate + CTP = CMP-3-deoxy-beta-D-manno-octulosonate + diphosphate [RHEA:23448]
  Location: Cytoplasm
  Function: Activates KDO (a required 8-carbon sugar) for incorporation into bacterial lipopolysaccharide in Gram-negative bacteria.
  Evidence for the pathway: by sequence model

Pathway: CMP-3-deoxy-D-manno-octulosonate biosynthesis (nucleotide-sugar biosynthesis) in Helicobacter pylori (strain ATCC 700392 / 26695) (Campylobacter pylori).
